DNA-6-O-methylguanine:protein-L-cysteine S-methyltransferase
KEGG reaction R04314

Equation:
DNA containing 6-O-methylguanine + [Protein]-L-cysteine <=> Protein S-methyl-L-cysteine + DNA containing guanine

Compounds:
[Protein]-L-cysteine (C02743, C4H6N2O2SR2)
Protein S-methyl-L-cysteine (C03800, C5H8N2O2SR2)
DNA containing 6-O-methylguanine (C04250, C11H16N5O7P(C5H8O5PR)n(C5H8O5PR)n)
DNA containing guanine (C11475, C10H14N5O7P(C5H8O5PR)n(C5H8O5PR)n)

Substrate-product pairs:
[Protein]-L-cysteine / Protein S-methyl-L-cysteine (RC00035)
DNA containing 6-O-methylguanine / DNA containing guanine (RC03122)

Enzymes:
methylated-DNA---[protein]-cysteine S-methyltransferase (EC 2.1.1.63)

Cross-references:
RHEA: 24003
